NEURL3 (Homo sapiens): relations recorded in Comparative Toxicogenomics Database

NEURL3 is affected by (-)-demecolcine [PMID 23649840]; 15-acetyldeoxynivalenol [PMID 23792671]; Aflatoxin B2 alpha [PMID 30157460]; BKM120 [PMID 36139627]; N(alpha)-methyl-L-tryptophan [PMID 31054353]; N-Nitrosopyrrolidine [PMID 32234424]; S-(1,2-dichlorovinyl)-L-cysteine [PMID 35811015]; Vincristine [PMID 23649840]; aflatoxin B1 [PMID 27153756, 30157460]; aldehyde [PMID 25014914]; all-trans-retinoic acid [PMID 23830798]; aristolochic acid A [PMID 33212167]; benzo[a]pyrene [PMID 21569818, 27901495, 32234424, 32417428]; benzo[e]pyrene [PMID 30157460]; butanal [PMID 26079696]; cyclosporin A [PMID 27989131]; cylindrospermopsin [PMID 24921660]; dicrotophos [PMID 28302478]; ethyl methanesulfonate [PMID 23649840]; formaldehyde [PMID 23649840]; lipopolysaccharide [PMID 35811015]; malathion [PMID 37047231]; methapyrilene [PMID 30157460]; methyl methanesulfonate [PMID 23649840]; pentanal [PMID 26079696].
NEURL3 is affected by propanal [PMID 26079696]; silicon dioxide [PMID 23806026, 25895662]; sodium arsenite [PMID 29301061]; sotorasib [PMID 36139627]; temozolomide [PMID 31758290]; trametinib [PMID 36139627]; valproic acid [PMID 29154799].